PEX12: pathway-derived functional interactions
Reactome functional interaction network. Organism: Homo sapiens.

PEX12 is functionally linked, without direction, to [same complex, shared input] ACAA1, ACOT2, ACOT4, ACOT8, ACOX1, ACOX2, ACOX3, AGPS, AGXT, AMACR, BAAT, CAT, CRAT, CROT, DAO, DDO, DECR2, DHRS4, ECH1, ECI2, EHHADH, EPHX2, GNPAT, GSTK1, HACL1, HAO1, HAO2, HMGCL, HSD17B4, IDE, IDH1, LONP2, MLYCD, MPV17, NOS2, NUDT19, NUDT7, PAOX, PECR, PEX1, PEX19, PEX26, PEX3, PEX5, PEX6, PEX7, PHYH, PIPOX, RPS27A, SCP2, SLC27A2, TYSND1, UBA52, UBB, UBC, UBE2D1, UBE2D2, UBE2D3, ZFAND6.
PEX12 is functionally linked, without direction, to [same complex] PEX10, PEX13, PEX14, PEX2.